Curated chemical-gene interactions, Comparative Toxicogenomics Database
Organism: organism not stated

The compound results in increased activity of protein:
- CNR2 (PMID 31901889)

Interactions in context:
- the compound affects the folding of and results in decreased activity of [MYC protein binds to MAX protein] (PMID 26474287)

Effects on cell and tissue processes:
- the compound results in increased apoptotic process, in Prostate (PMID 18726991)
- the compound inhibits the reaction [[[Colforsin co-treated with CNR2 protein] affects cAMP metabolic process] which results in increased abundance of Cyclic AMP], in HEK293 Cells (PMID 31901889)
- [the compound results in increased activity of CNR2 protein] which affects cellular calcium ion homeostasis, in CHO Cells (PMID 31901889)
- iodopravadoline inhibits the reaction [[the compound results in increased activity of CNR2 protein] which affects cellular calcium ion homeostasis], in CHO Cells (PMID 31901889)

Compound: celastrol (MeSH C050414)
